MNXR155023: reaction in the MetaNetX namespace

Reaction: 3,4-dihydroxyphenylacetaldehyde + NH4(+) + H2O2 = dopamine + O2
Not balanced or not checked.
Compounds:
- 3,4-dihydroxyphenylacetaldehyde (MNXM1401; chebi:27978), C8H8O3, charge 0, SMILES O=CCC1=CC=C(O)C(O)=C1
- NH4(+) (MNXM729302; chebi:28938), H4N, charge 1, SMILES [H][N+]([H])([H])[H]
- H2O2 (MNXM732620; chebi:16240), H2O2, charge 0, SMILES [H]OO[H]
- dopamine (MNXM205; chebi:59905), C8H12NO2, charge 1, SMILES [NH3+]CCC1=CC=C(O)C(O)=C1
- O2 (MNXM735438; chebi:15379), O2, charge 0, SMILES O=O

The same reaction in each source database:
- BiGG CAOPT3: Hydrogen peroxide + Ammonium + 3,4-Dihydroxyphenylacetaldehyde = O2 O2 + Dopamine
